AMP biosynthesis via salvage pathway in Staphylococcus carnosus (strain TM300)

Class: Purine metabolism

Sub-pathway: AMP from adenine
Step 1 of 1: Adenine phosphoribosyltransferase, gene apt (Sca_1246), UniProt B9DNG3, EC 2.4.2.7
  AMP + diphosphate = 5-phospho-alpha-D-ribose 1-diphosphate + adenine [RHEA:16609]
  Location: Cytoplasm
  Evidence for the pathway: by sequence model
